Imbalanced salty and sweet taste responses leads to Impaired gustatory nerve
Key event relationship 2318, AOP-Wiki
Upstream event: Imbalanced salty and sweet taste responses
Downstream event: Impaired gustatory nerve

Part of:
- Binding of viral S-glycoprotein to ACE2 receptor leading to dysgeusia (AOP 381)